# archaeal flagellar protein FlaCE
KEGG ortholog K23986
Symbol: flaCE

## Functional classification
KEGG Orthology (KO) > Brite Hierarchies > Protein families: signaling and cellular processes > Secretion system
KEGG Orthology (KO) > Brite Hierarchies > Protein families: signaling and cellular processes > Bacterial motility proteins
Secretion system > Type II secretion system > Archaeal flagellar protein
Bacterial motility proteins > Flagellar system > Archaeal flagellar assembly proteins

## Cross-references
COG: COG3352 COG3351
